A human disease entry

Genes:
- PDP1 (pyruvate dehydrogenase phosphatase catalytic subunit 1)

The disease described above: Pyruvate dehydrogenase phosphatase deficiency
KEGG disease H01996
Category: Inherited metabolic disorder

Pyruvate dehydrogenase phosphatase (PDP) deficiency has previously been confirmed only in a few cases. PDP is an enzyme which regulates the activity of the pyruvate dehydrogenase complex. It has been reported that the mutations in PDP1 gene result in lactic acidemia, progressive neurodegeneration, and seizure activity, culminating in early death.

Parent group:
- Pyruvate dehydrogenase complex deficiency

Classification:
- Human diseases in ICD-11 classification > 05 Endocrine, nutritional or metabolic diseases > Metabolic disorders > Inborn errors of metabolism > 5C53  Inborn errors of energy metabolism

Cross-references:
- ICD-11: 5C53.02
- MeSH: C536258
- OMIM: 608782

References:
- Maj MC et al. Pyruvate dehydrogenase phosphatase deficiency: orphan disease or an under-diagnosed condition? Mol Cell Endocrinol 249:1-9 (2006) doi:10.1016/j.mce.2006.02.003
- Cameron JM et al. Pyruvate dehydrogenase phosphatase 1 (PDP1) null mutation produces a lethal infantile phenotype. Hum Genet 125:319-26 (2009) doi:10.1007/s00439-009-0629-6
- Maj MC et al. Pyruvate dehydrogenase phosphatase deficiency: identification of the first mutation in two brothers and restoration of activity by protein complementation. J Clin Endocrinol Metab 90:4101-7 (2005) doi:10.1210/jc.2005-0123
